Reactions with no subsystem in Yersinia pestis CO92
Subsystem of iPC815, a genome-scale metabolic model of Yersinia pestis CO92. It holds 50 reactions and 11 genes.

reaction | equation | compartment | EC | gene rule | PMID
NADS1: NAD synthase (nh3) | ATP + Deamino-NAD+ + Ammonium -> AMP + H+ + NAD+ + Diphosphate | cytosol | 6.3.5.1, 6.3.1.5 | YPO_RS15525 [YPO2912] | -
NADS2: Nicotinate-mononucleotide adenylyltransferase | ATP + Deamino-NAD+ + L-Glutamine + H2O -> AMP + L-Glutamate + H+ + NAD+ + Diphosphate | cytosol | 6.3.5.1 | YPO_RS15525 [YPO2912] | -
UNK3: 2-keto-4-methylthiobutyrate transamination | 2-keto-4-methylthiobutyrate + L-Glutamate -> 2-Oxoglutarate + L-Methionine | cytosol | 2.6.1.57, 2.6.1.5 | YPO_RS02620 [YPO0322] | -
GALUi: UTP-glucose-1-phosphate uridylyltransferase (irreversible) | D-Glucose 1-phosphate + H+ + UTP -> Diphosphate + UDPglucose | cytosol | 2.7.7.9, 2.7.7.64 | galU [YPO1539] and galU [YPO1540] | -
DASYN120: CDP-diacylglycerol synthetase (n-C12:0) | CTP + H+ + 1,2-didodecanoyl-sn-glycerol 3-phosphate -> CDP-1,2-didodecanoylglycerol + Diphosphate | cytosol | 2.7.7.41 | cdsA [YPO1050] or YPO_RS15050 [YPO2816] | -
DASYN141: CDP-diacylglycerol synthetase (n-C14:1) | CTP + H+ + 1,2-ditetradec-7-enoyl-sn-glycerol 3-phosphate -> CDP-1,2-ditetradec-7-enoylglycerol + Diphosphate | cytosol | 2.7.7.41 | cdsA [YPO1050] or YPO_RS15050 [YPO2816] | -
DASYN140: CDP-diacylglycerol synthetase (n-C14:0) | CTP + H+ + 1,2-ditetradecanoyl-sn-glycerol 3-phosphate -> CDP-1,2-ditetradecanoylglycerol + Diphosphate | cytosol | 2.7.7.41 | cdsA [YPO1050] or YPO_RS15050 [YPO2816] | -
DASYN161: CDP-diacylglycerol synthetase (n-C16:1) | CTP + H+ + 1,2-dihexadec-9-enoyl-sn-glycerol 3-phosphate -> CDP-1,2-dihexadec-9-enoylglycerol + Diphosphate | cytosol | 2.7.7.41 | cdsA [YPO1050] or YPO_RS15050 [YPO2816] | -
DASYN160: CDP-diacylglycerol synthetase (n-C16:0) | CTP + H+ + 1,2-dihexadecanoyl-sn-glycerol 3-phosphate -> CDP-1,2-dihexadecanoylglycerol + Diphosphate | cytosol | 2.7.7.41 | cdsA [YPO1050] or YPO_RS15050 [YPO2816] | -
DASYN181: CDP-diacylglycerol synthetase (n-C18:1) | CTP + H+ + 1,2-dioctadec-11-enoyl-sn-glycerol 3-phosphate -> CDP-1,2-dioctadec-11-enoylglycerol + Diphosphate | cytosol | 2.7.7.41 | cdsA [YPO1050] or YPO_RS15050 [YPO2816] | -
DASYN180: CDP-diacylglycerol synthetase (n-C18:0) | CTP + H+ + 1,2-dioctadecanoyl-sn-glycerol 3-phosphate -> CDP-1,2-dioctadecanoylglycerol + Diphosphate | cytosol | 2.7.7.41 | cdsA [YPO1050] or YPO_RS15050 [YPO2816] | -
GLYCTO2: Glycolate oxidase | Glycolate + Ubiquinone-8 -> Glyoxylate + Ubiquinol-8 | cytosol | - | - | -
GLYCTO3: Glycolate oxidase | Glycolate + Menaquinone 8 -> Glyoxylate + Menaquinol 8 | cytosol | - | - | -
GLYCTO4: Glycolate oxidase | 2-Demethylmenaquinone 8 + Glycolate -> 2-Demethylmenaquinol 8 + Glyoxylate | cytosol | - | - | -
MTRK: 5-methylthioribose kinase | 5-Methylthio-D-ribose + ATP -> 5-Methylthio-5-deoxy-D-ribose 1-phosphate + ADP + H+ | cytosol | 2.7.1.100 | - | -
MTRI: 5-methylthioribose-1-phosphate isomerase | 5-Methylthio-5-deoxy-D-ribose 1-phosphate <-> 5-Methylthio-5-deoxy-D-ribulose 1-phosphate | cytosol | 5.3.1.23 | - | -
MDRPD: 5-Methylthio-5-deoxy-D-ribulose 1-phosphate dehydratase | 5-Methylthio-5-deoxy-D-ribulose 1-phosphate -> 2,3-diketo-5-methylthio-1-phosphopentane + H2O | cytosol | 4.2.1.109 | - | -
23DK5MPPISO: 2;3-diketo-5-methylthiopentyl-1-phosphate enolase | 2,3-diketo-5-methylthio-1-phosphopentane <-> 2-Hydroxy-3-keto-5-methylthiopentenyl-1-phosphate | cytosol | 5.3.2.5, 3.1.3.77 | - | -
2OH3K5MPPISO: 2-hydroxy-3-keto-5-methylthiopentenyl-1-phosphate phosphatase | H2O + 2-Hydroxy-3-keto-5-methylthiopentenyl-1-phosphate <-> 1,2-Dihydroxy-5-(methylthio)pent-1-en-3-one + Phosphate | cytosol | 3.1.3.87, 3.1.3.77 | - | -
ARD: 1;2-dihydroxy-3-keto-5-methylthiopentene dioxygenase | 1,2-Dihydroxy-5-(methylthio)pent-1-en-3-one + O2 -> 2-keto-4-methylthiobutyrate + Formate + 2 H+ | cytosol | 1.13.11.54 | - | -
ENOPH: Enolase-phosphatase E1 | 2,3-diketo-5-methylthio-1-phosphopentane + H2O -> 1,2-Dihydroxy-5-(methylthio)pent-1-en-3-one + Phosphate | cytosol | 3.1.3.77 | - | -
EAR40x: Enoyl-[acyl-carrier-protein] reductase (NADH) (n-C4:0) | But-2-enoyl-[acyl-carrier protein] + H+ + NADH -> Butyryl-ACP (n-C4:0ACP) + NAD+ | cytosol | 2.3.1.- | - | -
EAR60x: Enoyl-[acyl-carrier-protein] reductase (NADH) (n-C6:0) | H+ + NADH + Trans-Hex-2-enoyl-[acyl-carrier protein] -> Hexanoyl-ACP (n-C6:0ACP) + NAD+ | cytosol | 2.3.1.- | - | -
EAR80x: Enoyl-[acyl-carrier-protein] reductase (NADH) (n-C8:0) | H+ + NADH + Trans-Oct-2-enoyl-[acyl-carrier protein] -> NAD+ + Octanoyl-ACP (n-C8:0ACP) | cytosol | 2.3.1.- | - | -
EAR100x: Enoyl-[acyl-carrier-protein] reductase (NADH) (n-C10:0) | H+ + NADH + Trans-Dec-2-enoyl-[acyl-carrier protein] -> Decanoyl-ACP (n-C10:0ACP) + NAD+ | cytosol | 2.3.1.- | - | -
EAR120x: Enoyl-[acyl-carrier-protein] reductase (NADH) (n-C12:0) | H+ + NADH + Trans-Dodec-2-enoyl-[acyl-carrier protein] -> Dodecanoyl-ACP (n-C12:0ACP) + NAD+ | cytosol | 2.3.1.- | - | -
EAR121x: Enoyl-[acyl-carrier-protein] reductase (NADH) (n-C12:1) | H+ + NADH + Trans-3-cis-5-dodecenoyl-[acyl-carrier protein] -> Cis-dodec-5-enoyl-[acyl-carrier protein] (n-C12:1) + NAD+ | cytosol | 1.3.1.9 | - | -
EAR140x: Enoyl-[acyl-carrier-protein] reductase (NADH) (n-C14:0) | H+ + NADH + Trans-Tetradec-2-enoyl-[acyl-carrier protein] -> Myristoyl-ACP (n-C14:0ACP) + NAD+ | cytosol | 2.3.1.- | - | -
EAR141x: Enoyl-[acyl-carrier-protein] reductase (NADH) (n-C14:1) | H+ + NADH + Trans-3-cis-7-myristoleoyl-[acyl-carrier protein] -> NAD+ + Cis-tetradec-7-enoyl-[acyl-carrier protein] (n-C14:1) | cytosol | 1.3.1.9 | - | -
EAR160x: Enoyl-[acyl-carrier-protein] reductase (NADH) (n-C16:0) | H+ + NADH + Trans-Hexadec-2-enoyl-[acyl-carrier protein] -> NAD+ + Palmitoyl-ACP (n-C16:0ACP) | cytosol | 1.3.1.9 | - | -
EAR161x: Enoyl-[acyl-carrier-protein] reductase (NADH) (n-C16:1) | H+ + NADH + Trans-3-cis-9-palmitoleoyl-[acyl-carrier protein] -> Cis-hexadec-9-enoyl-[acyl-carrier protein] (n-C16:1) + NAD+ | cytosol | 1.3.1.9 | - | -
EAR180x: Enoyl-[acyl-carrier-protein] reductase (NADH) (n-C18:0) | H+ + NADH + Trans-octadec-2-enoyl-[acyl-carrier protein] -> NAD+ + Octadecanoyl-ACP (n-C18:0ACP) | cytosol | 1.3.1.9 | - | -
EAR181x: Enoyl-[acyl-carrier-protein] reductase (NADH) (n-C18:1) | H+ + NADH + Trans-3-cis-11-vacceoyl-[acyl-carrier protein] -> NAD+ + Cis-octadec-11-enoyl-[acyl-carrier protein] (n-C18:1) | cytosol | 1.3.1.9 | - | -
EAR40y: Enoyl-[acyl-carrier-protein] reductase (NADPH) (n-C4:0) | But-2-enoyl-[acyl-carrier protein] + H+ + NADPH -> Butyryl-ACP (n-C4:0ACP) + NADP+ | cytosol | 2.3.1.86 | - | -
EAR60y: Enoyl-[acyl-carrier-protein] reductase (NADPH) (n-C6:0) | H+ + NADPH + Trans-Hex-2-enoyl-[acyl-carrier protein] -> Hexanoyl-ACP (n-C6:0ACP) + NADP+ | cytosol | 2.3.1.86 | - | -
EAR80y: Enoyl-[acyl-carrier-protein] reductase (NADPH) (n-C8:0) | H+ + NADPH + Trans-Oct-2-enoyl-[acyl-carrier protein] -> NADP+ + Octanoyl-ACP (n-C8:0ACP) | cytosol | 2.3.1.86 | - | -
EAR100y: Enoyl-[acyl-carrier-protein] reductase (NADPH) (n-C10:0) | H+ + NADPH + Trans-Dec-2-enoyl-[acyl-carrier protein] -> Decanoyl-ACP (n-C10:0ACP) + NADP+ | cytosol | 2.3.1.86 | - | -
EAR120y: Enoyl-[acyl-carrier-protein] reductase (NADPH) (n-C12:0) | H+ + NADPH + Trans-Dodec-2-enoyl-[acyl-carrier protein] -> Dodecanoyl-ACP (n-C12:0ACP) + NADP+ | cytosol | 2.3.1.86 | - | -
EAR121y: Enoyl-[acyl-carrier-protein] reductase (NADPH) (n-C12:1) | H+ + NADPH + Trans-3-cis-5-dodecenoyl-[acyl-carrier protein] -> Cis-dodec-5-enoyl-[acyl-carrier protein] (n-C12:1) + NADP+ | cytosol | 1.3.1.10 | - | -
EAR140y: Enoyl-[acyl-carrier-protein] reductase (NADPH) (n-C14:0) | H+ + NADPH + Trans-Tetradec-2-enoyl-[acyl-carrier protein] -> Myristoyl-ACP (n-C14:0ACP) + NADP+ | cytosol | 2.3.1.86 | - | -
EAR141y: Enoyl-[acyl-carrier-protein] reductase (NADPH) (n-C14:1) | H+ + NADPH + Trans-3-cis-7-myristoleoyl-[acyl-carrier protein] -> NADP+ + Cis-tetradec-7-enoyl-[acyl-carrier protein] (n-C14:1) | cytosol | 1.3.1.10 | - | -
EAR160y: Enoyl-[acyl-carrier-protein] reductase (NADPH) (n-C16:0) | H+ + NADPH + Trans-Hexadec-2-enoyl-[acyl-carrier protein] -> NADP+ + Palmitoyl-ACP (n-C16:0ACP) | cytosol | 1.3.1.10 | - | -
EAR161y: Enoyl-[acyl-carrier-protein] reductase (NADPH) (n-C16:1) | H+ + NADPH + Trans-3-cis-9-palmitoleoyl-[acyl-carrier protein] -> Cis-hexadec-9-enoyl-[acyl-carrier protein] (n-C16:1) + NADP+ | cytosol | 1.3.1.10 | - | -
EAR180y: Enoyl-[acyl-carrier-protein] reductase (NADPH) (n-C18:0) | H+ + NADPH + Trans-octadec-2-enoyl-[acyl-carrier protein] -> NADP+ + Octadecanoyl-ACP (n-C18:0ACP) | cytosol | 1.3.1.10 | - | -
EAR181y: Enoyl-[acyl-carrier-protein] reductase (NADPH) (n-C18:1) | H+ + NADPH + Trans-3-cis-11-vacceoyl-[acyl-carrier protein] -> NADP+ + Cis-octadec-11-enoyl-[acyl-carrier protein] (n-C18:1) | cytosol | 1.3.1.10 | - | -
UREAtex: Urea transport via diffusion (extracellular to periplasm) | Urea [extracellular space] <-> Urea [periplasm] | several | - | yut [YPO2672] | -
UREAtpp: Urea transport via facilitate diffusion (periplasm) | Urea [periplasm] <-> Urea [cytosol] | several | - | yut [YPO2672] | -
ORNCD: Ornithine cyclodeaminase | Ornithine <-> Ammonium + L-Proline | cytosol | 4.3.1.12 | YPO_RS21560 [YPO4090] | -
DGUNC: Diguanylate cyclase | 2 GTP -> Cyclic diguanosine monophosphate + 2 Diphosphate | cytosol | - | YPO_RS03120 [YPO0425] or lsrD [YPO0410] or lsrC [YPO0411] | -
CDGUNPD: 3,5-cyclic-nucleotide phosphodiesterase | Cyclic diguanosine monophosphate + H2O -> 5-Phosphoguanylyl(3->5)guanosine + H+ | cytosol | - | hmsP [YPO3996] | -